MNXR161296: Phospholipid: diacylglycerol acyltransferase (16:1(9Z)/20:5(5Z,8Z,11Z,14Z,17Z)/16:1(9Z))

Reaction: 1,2-Diacyl-sn-glycerol(16:1(9Z)/20:5(5Z,8Z,11Z,14Z,17Z)) + Phosphatidylcholine(18:1(9Z)/16:1(9Z)) = 1-18:1(9Z)-2-lysophosphatidylcholine + Triacylglycerol (16:1(9Z)/20:5(5Z,8Z,11Z,14Z,17Z)/16:1(9Z))
Not balanced or not checked.
Compounds:
- 1,2-Diacyl-sn-glycerol(16:1(9Z)/20:5(5Z,8Z,11Z,14Z,17Z)) (MNXM1091529; biggM:12dgr1619Z205n3)
- Phosphatidylcholine(18:1(9Z)/16:1(9Z)) (MNXM1093764; biggM:pc1819Z1619Z)
- 1-18:1(9Z)-2-lysophosphatidylcholine (MNXM1091652; biggM:1agpc181)
- Triacylglycerol (16:1(9Z)/20:5(5Z,8Z,11Z,14Z,17Z)/16:1(9Z)) (MNXM1094203; biggM:tag1619Z205n31619Z)

The same reaction in each source database:
- BiGG PLDAGAT_HDE_EPA_HDE_PC_5_c (Phospholipid: diacylglycerol acyltransferase (16:1(9Z)/20:5(5Z,8Z,11Z,14Z,17Z)/16:1(9Z))): 1-18:1(9Z)-2-lysophosphatidylcholine + Triacylglycerol (16:1(9Z)/20:5(5Z,8Z,11Z,14Z,17Z)/16:1(9Z)) = 1,2-Diacyl-sn-glycerol(16:1(9Z)/20:5(5Z,8Z,11Z,14Z,17Z)) + Phosphatidylcholine(18:1(9Z)/16:1(9Z))
